3',5'-Cyclic CMP (cpd00696) in ModelSEED biochemistry

formula C9H11N3O7P, charge -1, mass 304.0; SMILES Nc1ccn([C@@H]2O[C@@H]3COP(=O)([O-])O[C@H]3[C@H]2O)c(=O)n1; InChIKey WCPTXJJVVDAEMW-XVFCMESISA-M

Synonyms: 3',5'-cyclic CMP anion; Cytidine 3',5'-cyclic monophosphate; cCMP; cyclic 3',5'-CMP; cyclic 3',5'-cytidine monophosphate; cyclic-CMP; cytidine 3',5'-cyclic monophosphate; cytidine 3',5'-phosphate

KEGG C00941; MetaCyc CPD-683; ChEBI 58003; BiGG 35ccmp

Formed in:
- CTP <=> PPi + 3',5'-Cyclic CMP (rxn00413, EC 4.6.1.6)
- H+ [outside] + 3',5'-Cyclic CMP [outside] <=> H+ [inside] + 3',5'-Cyclic CMP [inside] (rxn05719)
Consumed in:
- H2O + 3',5'-Cyclic CMP => CMP + H+ (rxn09559)